Protein: Camk2d (calcium/calmodulin-dependent protein kinase II delta)
Species: Rattus norvegicus
Database: PhosphoSitePlus regulatory sites
Protein type: EC 2.7.11.17; KINASE; Kinase, protein; Protein kinase, CAMK; Protein kinase, Ser/Thr (non-receptor)
UniProt: P15791

Modified sites with a known effect (1):
- T287 phosphorylation: SMMHRQEtVDCLKKF | function: enzymatic activity, induced | process: cell motility, altered | PMID 14761894
